RYR2
Type: protein
Organism: Homo sapiens
Identifier: Q92736
Protein name: Ryanodine receptor 2

Curated causal relations that act on it:
- PRKACA (cAMP-dependent protein kinase catalytic subunit alpha) up-regulates the activity of RYR2 by phosphorylation at Ser2808 (YNRTRRIsQTSQVSV).
  Evidence (PMID 14532276; in vitro): PKA-mediated hyperphosphorylation of a conserved serine, Ser-2843 in skeletal RyR and Ser-2809 in cardiac RyR, results in an aberrant SR function during heart failure. hyperphosphorylated RyRs are leaky and therefore lead to a reduced SR Ca2+ load and impaired contractile function in heart failure
- SPEG (Striated muscle preferentially expressed protein kinase) down-regulates the activity of RYR2 by phosphorylation.
  Evidence (PMID 32683896; Homo sapiens): Conclusions : Unlike other kinases (PKA, CaMKII) that increase RyR2 activity, SPEG phosphorylation reduces RyR2 mediated SR Ca 2+ -release. Further, we show that SPEG phosphorylates RyR2 at a previously uncharacterized serine (S2367) located in the central domain of the channel. xref Importantly, in contrast to previously studied phosphorylation sites that activate RyR2 (e.g. S2808, S2814), we show that SPEG mediated RyR2-S2367 phosphorylation suppresses pathogenic diastolic SR Ca 2+ -leak.